# Ethacrynic acid (USP)
KEGG drug D00313
Also called: Etacrynic acid (JP18/INN)

Properties:
- Formula: C13H12Cl2O4
- Exact mass: 302.0113
- Mol weight: 303.13

Efficacy:
- Diuretic, Na-K-Cl cotransporter inhibitor

Diseases:
- Nephrotic syndrome

Targets:
- SLC12A1 (NKCC2)
- SLC12A2 (NKCC1)

Interactions:
- Drug interaction

Class:
- Cardiovascular agent
- DG01748  Loop diuretic

Classification:
- Anatomical Therapeutic Chemical (ATC) classification > C CARDIOVASCULAR SYSTEM > C03 DIURETICS > C03C HIGH-CEILING DIURETICS > C03CC Aryloxyacetic acid derivatives > C03CC01 Etacrynic acid
- USP drug classification > Cardiovascular Agents > Diuretics, Loop > Ethacrynic Acid
- Drug groups > Cardiovascular agent > DG01748  Loop diuretic > DG00274  Etacrynic acid
- Target-based classification of drugs > Transporters > Solute carrier family > SLC12 > SLC12A1 (NKCC2)
- Target-based classification of drugs > Transporters > Solute carrier family > SLC12 > SLC12A2 (NKCC1)
- Drugs listed in the Japanese Pharmacopoeia > Chemicals

Comment:
- Loop diuretic
- Aryloxyacetic acid derivative
- ATC code: C03CC01
- Chemical structure group: DG00274
- Product (DG00274): D00313<US> D04079<US>

Cross-references:
- CAS: 58-54-8
- PubChem: 7847379
- ChEBI: 4876
- PDB-CCD: EAA[PDBj]
- LigandBox: D00313
- NIKKAJI: J4.399K
